Zinc
Penaeus chinensis, Comparative Toxicogenomics Database, MeSH D015032

Zinc results in increased expression of mRNA:
- FTH1 (PMID 16621097)
